A human signalling or metabolic network element (an asterisk marks a variant)

Definition:
MYCN* == MAX => (MDM2,PTK2,TP53,BMI1)

Steps:
1. MYCN* forms a complex with MAX.
2. MAX induces expression of (MDM2,PTK2,TP53,BMI1).

Variants:
- 4613v1 (MYCN*)  MYCN amplification

Genes:
- MYCN; MYCN proto-oncogene, bHLH transcription factor (GeneID 4613)
- MAX; MYC associated factor X (GeneID 4149)
- MDM2; MDM2 proto-oncogene (GeneID 4193)
- PTK2; protein tyrosine kinase 2 (GeneID 5747)
- TP53; tumor protein p53 (GeneID 7157)
- BMI1; BMI1 proto-oncogene, polycomb ring finger (GeneID 648)

Name of this network: Amplified MYCN to transcriptional activation
KEGG network element N00131, Homo sapiens
Type: Variant

Network maps:
- Transcription (cancer) (nt06240)

Diseases:
- Neuroblastoma (H00043)

References:
- Westermark UK et al. The MYCN oncogene and differentiation in neuroblastoma. Semin Cancer Biol 21:256-66 (2011) doi:10.1016/j.semcancer.2011.08.001
- Bell E et al. MYCN oncoprotein targets and their therapeutic potential. Cancer Lett 293:144-57 (2010) doi:10.1016/j.canlet.2010.01.015
- Slack A et al. The p53 regulatory gene MDM2 is a direct transcriptional target of MYCN in neuroblastoma. Proc Natl Acad Sci U S A 102:731-6 (2005) doi:10.1073/pnas.0405495102
- Beierle EA et al. N-MYC regulates focal adhesion kinase expression in human neuroblastoma. J Biol Chem 282:12503-16 (2007) doi:10.1074/jbc.M701450200
- Chen L et al. p53 is a direct transcriptional target of MYCN in neuroblastoma. Cancer Res 70:1377-88 (2010) doi:10.1158/0008-5472.CAN-09-2598
- Ochiai H et al. Bmi1 is a MYCN target gene that regulates tumorigenesis through repression of KIF1Bbeta and TSLC1 in neuroblastoma. Oncogene 29:2681-90 (2010) doi:10.1038/onc.2010.22
